Ubiquitination-proteasome of NEDD4 E3 ligases pathway
E3 Ubiquitin ligase NEDD4 family‑regulatory network in cardiovascular disease. Ying Zhang, et al. Int J Biol Sci. 2020;16(14):2727-2740. PMC7586430, F1

The ubiquitination-proteasome of NEDD4 E3 ligases pathway. Proteins targeted for UPS-induced degradation by NEDD4 E3 ligases comprise polyubiquitin chain by a process involving three proteins, including ubiquitin activating enzyme (E1), ubiquitin conjugating enzyme (E2), and ubiquitin ligase (E3). First, ubiquitin activation is performed by E1. Then, E2 transfers ubiquitin to E3. Finally, NEDD4 E3 ligases catalyses the covalent binding of ubiquitin to the target protein.

Candidate Homo sapiens genes, from OCR of the figure and alias matching: NEDD4, NEDD4L, WWP1, ITCH, WWP2
